2-Methylserine (cpd01432) in ModelSEED biochemistry

formula C4H9NO3, charge 0, mass 119.0; SMILES CC([NH3+])(CO)C(=O)[O-]; InChIKey CDUUKBXTEOFITR-UHFFFAOYSA-N

Synonyms: 2-ammonio-3-hydroxy-2-methylpropanoate; 2-azaniumyl-3-hydroxy-2-methylpropanoate; CPD-390

KEGG C02115; MetaCyc CPD-390; ChEBI 58275

Formed in:
- H2O + D-Alanine + 5-10-Methylenetetrahydrofolate <=> Tetrahydrofolate + 2-Methylserine (rxn00911, EC 2.1.2.7)
- H2O + D-Alanine + METHYLENE-THF-GLU-N <=> 2-Methylserine + THF-GLU-N (rxn44339, EC 2.1.2.7)